Pathway figure: Upcoming candidate cerebrospinal fluid biomarkers of Alzheimer’s disease
Paper: Upcoming candidate cerebrospinal fluid biomarkers of Alzheimer’s disease. Anne M Fagan, et al. Biomark Med. ;6(4):455-476. PMC3477809, Figure 1

Caption: APP is a type I transmembrane protein that is the substrate for several cleaving enzyme complexes known as secretases. In the amyloidogenic pathway (right), APP is cleaved at the β-secretase site by BACE1, releasing a large N-terminal domain of APP (termed sAPP-β). The remaining membrane-bound CTF (termed APP β-CTF) undergoes subsequent intramembranous cleavage by the β-secretase complex to release the Aβ peptide (of various numbers of amino acids in length). Secreted Aβ exists in monomeric, dimeric and likely several oligomeric forms. The remaining membrane-associated fragment (AICD) has been shown to translocate to the nucleus where it exerts signaling functions. In the nonamyloidogenic pathway (left), APP is cleaved at the α-secretase site within the Aβ sequence itself by another proteolytic complex, releasing a slightly longer N-terminal domain of APP (termed sAPP-α). The remaining membrane-bound CTF (termed APP α-CTF) undergoes subsequent intramembranous cleavage by the γ-secretase complex, releasing a nonamyloidigenic fragment of the Aβ peptide, termed P3. Not pictured, yet germane to the topic of upcoming CSF biomarkers of AD, is SorLA/sLR11, a neuronal receptor for APP that controls its intracellular transport and processing, blocking both the amyloidogenic and nonamyloidogenic pathways, and S100A7/psoriasin, a calcium-binding protein shown to promote α-secretase cleavage via effects on ADAM-10, an enzyme with known α-secretase activity.Aβ: β-amyloid; aa: Amino acid; AICD: APP intracellular domain; CTF: C-terminal fragment.
